# Ubrogepant (USAN/INN)
KEGG drug D10673
Also called: Ubrelvy (TN)

[Properties]
Formula: C29H26F3N5O3
Exact mass: 549.1988
Mol weight: 549.54

[Efficacy]
Antimigraine, Calcitonin receptor-like receptor antagonist

[Targets]
CALCRL

[Pathways of the targets]
Neuroactive ligand-receptor interaction (hsa04080)
Vascular smooth muscle contraction (hsa04270)

[Metabolism]
Enzyme: CYP3A4

[Class]
Metabolizing enzyme substrate
DG01633  CYP3A/CYP3A4 substrate
DG02913  CYP3A4 substrate

[Classification]
Anatomical Therapeutic Chemical (ATC) classification > N NERVOUS SYSTEM > N02 ANALGESICS > N02C ANTIMIGRAINE PREPARATIONS > N02CD Calcitonin gene-related peptide (CGRP) antagonists > N02CD04 Ubrogepant
USP drug classification > Antimigraine Agents > Calcitonin Gene-Related Peptide (CGRP) Receptor Antagonist > Ubrogepant
Drug groups > Metabolizing enzyme substrate > DG01633  CYP3A/CYP3A4 substrate > DG02913  CYP3A4 substrate
Target-based classification of drugs > G Protein-coupled receptors > Secretin receptor family > Calcitonin > CALCRL
New drug approvals in the USA [br08319.html] > New molecular entities and new therapeutic biological products
New drug approvals in the USA, Europe and Japan [br08328.html] > Approval dates by FDA, EMA and PMDA
Drug metabolizing enzymes and transporters [br08309.html] > Drug metabolizing enzymes

[Comment]
Treatment of migraine
ATC code: N02CD04
Product: D10673<US>

[Cross-references]
CAS: 1374248-77-7
PubChem: 254741634
ChEBI: 234515
